Organism: Cannabis sativa
Category: Metabolic

Compounds and other labels in the diagram:
1-Methylhistidine

Pathway: Ubiquinone and other terpenoid-quinone biosynthesis 1636480163 1652153943 1654630630 (PW126990)